Regulon: ArgR regulon
Organism: Escherichia coli K-12 MG1655
Source: RegulonDB 14.5
Regulator type: transcription factor
Targets: 57 genes (13 activated, 44 repressed, 0 both)
Sequences: binding site in capitals, flanks in lower case
ArgR complexed with L-arginine represses the transcription of several genes involved in biosynthesis and transport of arginine, transport of histidine, and its own synthesis and activates genes for arginine catabolism . ArgR is also essential for a site-specific recombination reaction that resolves plasmid ColE1 multimers to monomers and is necessary for plasmid stability . The role of ArgR in this latter reaction may be structural . The hexamer is the active form of ArgR, and L-arginine binds to ArgR and stabilizes the hexamer and increases its DNA affinity by allosteric activation . ArgR belongs to the ArgR/AhrC family, whose members are widely distributed in bacteria .
Encoded by: argR
Also called: XerA; ArgR
Active forms: DNA-binding transcriptional dual regulator ArgR
Effectors bound in the interactions listed: L-arginine

Regulated transcription units and genes:
- argA (promoter argAp, sigma70): argA, N-acetylglutamate synthase
    repressor when bound to L-arginine, site atacactaatTTCGAATAATCATGCAAAgaggtgtgcc at 67.5 from the transcription start; confirmed evidence (a person inferred or reviewed a computer inference of sequence function based on similarity to a consensus sequence.; binding of purified proteins; automated inference based on sequence pattern discovery; high-throughput chip-exo evidence; automated inference based on similarity to consensus sequences; gene expression analysis; high-throughput expression microarray evidence). PMID 1640456, 17074904, 11305941, 25735747
    repressor when bound to L-arginine, site ctgcgaaaaaACAGAATAAAAATACACTaatttcgaat at 46.5 from the transcription start; strong evidence (automated inference based on similarity to consensus sequences; a person inferred or reviewed a computer inference of sequence function based on similarity to a consensus sequence.; binding of purified proteins; gene expression analysis). PMID 1640456, 17074904, 11305941
- lysO (promoter lysOp, sigma70): lysO, L-lysine/thialysine exporter
    repressor when bound to L-arginine, site tttccttttaATTGCAACTTTACTCGTCcttccgcttt at -34.5 from the transcription start; confirmed evidence (binding of purified proteins; site mutation; gene expression analysis). PMID 25845847
    repressor when bound to L-arginine, site tactgctcctTATGCATAACATTTCCTTttaattgcaa at -55.5 from the transcription start; confirmed evidence (automated inference based on sequence pattern discovery; high-throughput chip-exo evidence; binding of purified proteins; site mutation; high-throughput expression microarray evidence; gene expression analysis). PMID 17074904, 25845847, 25735747
- yhcC: yhcC, radical SAM family oxidoreductase YhcC
    repressor when bound to L-arginine, site tttatgtgatTATGCATGAAATTTCGGTAATTTTGATTGATTATGCAGTtgataaaagc at -117.0 from the first gene; confirmed evidence (automated inference based on sequence pattern discovery; automated inference based on similarity to consensus sequences; high-throughput chip-exo evidence; binding of purified proteins; high-throughput expression microarray evidence; gene expression analysis). PMID 17074904, 22082910, 25735747
- aroK: aroK, shikimate kinase 1
    repressor when bound to L-arginine, site cgcgcttgcaGCGACCAGATATGCAGAGGGATGGGTGATTTATTCAGTTgccaaacccg at -157.0 from the first gene; strong evidence (automated inference based on sequence pattern discovery; high-throughput chip-exo evidence; high-throughput expression microarray evidence). PMID 17074904, 25735747
- aroP: aroP, aromatic amino acid:H+ symporter AroP
    activator when bound to L-arginine, site taccaattttGTGATTTTTAATTCAATTAAAACGAATTTAAATTCATTCtacatattga at -260.0 from the first gene; strong evidence (automated inference based on sequence pattern discovery; high-throughput chip-exo evidence; high-throughput expression microarray evidence). PMID 17074904, 25735747
- cvpA: cvpA, colicin V production protein
    repressor when bound to L-arginine, site gatgccgcaaAGGCATAAAAAGTCGATGGCGTTGAATATTTTTTCAGCGccatttttat at -125.0 from the first gene; strong evidence (automated inference based on sequence pattern discovery; high-throughput chip-exo evidence; high-throughput expression microarray evidence). PMID 17074904, 25735747
- dacC: dacC, D-alanyl-D-alanine carboxypeptidase DacC
    repressor when bound to L-arginine, site cttgcagcggGTTCTGCATTTTTATTCCTTTTTGCCCCAACGGCATTCGcggcggaaca at 59.0 from the first gene; strong evidence (automated inference based on sequence pattern discovery; high-throughput chip-exo evidence; high-throughput expression microarray evidence). PMID 17074904, 25735747
- dps: dps, DNA protection during starvation protein
    repressor when bound to L-arginine, site ctgcatggttATGCATAACCATGCAGAATTTCTCGCTACTTTTCCTCTAcaccgtcttt at -259.0 from the first gene; strong evidence (automated inference based on sequence pattern discovery; high-throughput chip-exo evidence; high-throughput expression microarray evidence). PMID 17074904, 25735747
- eutS: eutS, putative ethanolamine catabolic microcompartment shell protein EutS
    activator when bound to L-arginine, site atattattttATTTATATTCATGCGTTGCATATGAAAGTTTATGCACCAcagcgaatat at -142.0 from the first gene; strong evidence (automated inference based on sequence pattern discovery; high-throughput chip-exo evidence; high-throughput expression microarray evidence). PMID 17074904, 25735747
- ftsZ: ftsZ, cell division protein FtsZ
    repressor when bound to L-arginine, site gttggctgcgAAAAGAGTTTTAATTTTTATGAGGCCGACGATGATTACGgcctcaggcg at -54.0 from the first gene; strong evidence (automated inference based on sequence pattern discovery; high-throughput chip-exo evidence; high-throughput expression microarray evidence). PMID 17074904, 25735747
- gltB: gltB, glutamate synthase subunit GltB
    repressor when bound to L-arginine, site gagcagcctgCTCATCATATTTATGCAGTAATTGAGATCCCCTCTTCACcgtattaacc at -165.0 from the first gene; strong evidence (automated inference based on sequence pattern discovery; high-throughput chip-exo evidence; high-throughput expression microarray evidence). PMID 17074904, 25735747
- gltP: gltP, glutamate/aspartate : H+ symporter GltP
    activator when bound to L-arginine, site cctgccataaACTCGCGTTATTATGCATTAATGCAGCGAAAAGCTCTGTtgttaaaggg at -174.0 from the first gene; strong evidence (automated inference based on sequence pattern discovery; high-throughput chip-exo evidence; high-throughput expression microarray evidence). PMID 17074904, 25735747
    activator when bound to L-arginine, site aatctttccaTAACAAATGGTTATTCATTAATCCTGCCATAAACTCGCGttattatgca at -206.0 from the first gene; strong evidence (automated inference based on sequence pattern discovery; high-throughput chip-exo evidence; high-throughput expression microarray evidence). PMID 17074904, 25735747
    activator when bound to L-arginine, site taatcatctgGTGATGAAGATTATGTCATTGAGCTGCATAAAAAATAATcgaatgaaca at -315.0 from the first gene; strong evidence (automated inference based on sequence pattern discovery; high-throughput chip-exo evidence; high-throughput expression microarray evidence). PMID 17074904, 25735747
- hchA: hchA, protein/nucleic acid deglycase 1
    repressor when bound to L-arginine, site tctaccaatcCGGGATATAAATATTCATCAGCACCACAATATTCCACAGcactaaatct at -278.0 from the first gene; strong evidence (automated inference based on sequence pattern discovery; high-throughput chip-exo evidence; high-throughput expression microarray evidence). PMID 17074904, 25735747
    repressor when bound to L-arginine, site cacgcttcccATATAGAAATATTTGCAAAAATAGTGCATGAAATAAGCTttttctctac at -332.0 from the first gene; strong evidence (automated inference based on sequence pattern discovery; high-throughput chip-exo evidence; high-throughput expression microarray evidence). PMID 17074904, 25735747
- hisL: hisL, his operon leader peptide
    repressor when bound to L-arginine, site ggttaaaagaCATCAGTTGAATAAACATTCACAGAGACTTTTATGACACgcgttcaatt at -13.0 from the first gene; strong evidence (automated inference based on sequence pattern discovery; high-throughput chip-exo evidence; high-throughput expression microarray evidence). PMID 17074904, 25735747
- mcaS: mcaS, small regulatory RNA McaS
    repressor when bound to L-arginine, site caaaatacttATGCATGATTATTCATTCACGATATTAATAATGTAACTTatattttcgt at -87.0 from the first gene; strong evidence (automated inference based on sequence pattern discovery; high-throughput chip-exo evidence; high-throughput expression microarray evidence). PMID 17074904, 25735747
- lrp: lrp, DNA-binding transcriptional dual regulator Lrp
    repressor when bound to L-arginine, site gtattcttatATGCGCATAACCATGCATGTAAATACCATGTTTACCGTGctagtgaaat at -223.0 from the first gene; strong evidence (automated inference based on sequence pattern discovery; high-throughput chip-exo evidence; high-throughput expression microarray evidence). PMID 17074904, 25735747
- mukE: mukE, chromosome partitioning protein MukE
    repressor when bound to L-arginine, site tggcctcgacGAACTGGATAATCATGCATTCCTGATGGATTTTCAGGAAtatctggaag at 136.0 from the first gene; strong evidence (automated inference based on sequence pattern discovery; high-throughput chip-exo evidence; high-throughput expression microarray evidence). PMID 17074904, 25735747
- pfkB: pfkB, 6-phosphofructokinase 2
    repressor when bound to L-arginine, site ttatttcattTTTTGAATAAGCATGTGGCGAAAACAGATTTTTATTTATatatatttat at -129.0 from the first gene; strong evidence (automated inference based on sequence pattern discovery; high-throughput chip-exo evidence; high-throughput expression microarray evidence). PMID 17074904, 25735747
- potF: potF, putrescine ABC transporter periplasmic binding protein
    repressor when bound to L-arginine, site ttacaccgcgCCGATAAAAAATATGCACGTTTATTGCATATCTTTCAGTgtgacaactt at -68.0 from the first gene; strong evidence (automated inference based on sequence pattern discovery; high-throughput chip-exo evidence; high-throughput expression microarray evidence). PMID 17074904, 25735747
- puuB: puuB, γ-glutamylputrescine oxidase
    activator when bound to L-arginine, site gaccgaacatACCAGCAGTTACTACGCCGCCAGTGCGAATAAATATGCAccattcgaca at 31.0 from the first gene; strong evidence (automated inference based on sequence pattern discovery; high-throughput chip-exo evidence; high-throughput expression microarray evidence). PMID 17074904, 25735747
- pyrL: pyrL, pyrBI operon leader peptide
    repressor when bound to L-arginine, site cagaatcacaTCAAATAAAAATGCATATACCTTGACTTTTAATTCAAATaaaccgtttg at -109.0 from the first gene; strong evidence (automated inference based on sequence pattern discovery; high-throughput chip-exo evidence; high-throughput expression microarray evidence). PMID 17074904, 25735747
- stpA: stpA, DNA-binding transcriptional repressor StpA with RNA chaperone activity
    repressor when bound to L-arginine, site agtgatggatGTTTTCTTTTATTCTGTTATATTGCATTTTTATTCACTTtgattttgtc at -267.0 from the first gene; strong evidence (automated inference based on sequence pattern discovery; high-throughput chip-exo evidence; high-throughput expression microarray evidence). PMID 17074904, 25735747
- waaA: waaA, KDO transferase
    repressor when bound to L-arginine, site agtttcaatgAATCGCATAAAAATACAAAAAAAATGAAGATGTAGCGGCagatcagacc at -127.0 from the first gene; strong evidence (automated inference based on sequence pattern discovery; high-throughput chip-exo evidence; high-throughput expression microarray evidence). PMID 17074904, 25735747
- yaaU: yaaU, putative transporter YaaU
    activator when bound to L-arginine, site cgtaacgccgCACTGACTCTCATTGCAAAAAACAGGAATAACCATGCAAccgtccagaa at -14.0 from the first gene; strong evidence (automated inference based on sequence pattern discovery; high-throughput chip-exo evidence; high-throughput expression microarray evidence). PMID 17074904, 25735747
- ydgI: ydgI, putative arginine:ornithine antiporter
    repressor when bound to L-arginine, site ttcagtggcaAACTCCATTTTTATGCGTTTTGCCCTAATATTTATTCTTcttatcacgt at -48.0 from the first gene; strong evidence (automated inference based on sequence pattern discovery; high-throughput chip-exo evidence; high-throughput expression microarray evidence). PMID 17074904, 25735747
- yfcC: yfcC, putative transporter YfcC
    repressor when bound to L-arginine, site tttctgattaTCTTGCTTAACTGCGCTGCATCAATGAATTGCGCCATCCcactttgcat at -68.0 from the first gene; strong evidence (automated inference based on sequence pattern discovery; high-throughput chip-exo evidence; high-throughput expression microarray evidence). PMID 17074904, 25735747
- yffB: yffB, putative reductase YffB
    activator when bound to L-arginine, site tttcacccttAAATGAGTATTTATTCTCATAAATCGAAAAAGGATTCATtatggttaca at -21.0 from the first gene; strong evidence (automated inference based on sequence pattern discovery; high-throughput chip-exo evidence; high-throughput expression microarray evidence). PMID 17074904, 25735747
- ykgA: ykgA, putative DNA-binding transcriptional regulator YkgA
    activator when bound to L-arginine, site ccgcgaaatcTATGCTTGATATTGCACTCTCTTTGCATTTTGATTCACAgcagtcattc at 234.0 from the first gene; strong evidence (automated inference based on sequence pattern discovery; high-throughput chip-exo evidence; high-throughput expression microarray evidence). PMID 17074904, 25735747
- yraQ: yraQ, permease family protein YraQ
    activator when bound to L-arginine, site attttaagctCTTCAGAATTACGCAAAAGAGCTGAATAATTATTCCCAAgaattgatag at -82.0 from the first gene; strong evidence (automated inference based on sequence pattern discovery; high-throughput chip-exo evidence; high-throughput expression microarray evidence). PMID 17074904, 25735747
- gltBDF (promoter gltBp2, sigma38): gltB, glutamate synthase subunit GltB; gltD, glutamate synthase subunit GltD; gltF, periplasmic protein GltF
    repressor when bound to L-arginine, site gcttttatcaACTGCATAATCAATCAAAattaccgaaa at -352.0 from the transcription start; strong evidence (a person inferred or reviewed a computer inference of sequence function based on similarity to a consensus sequence.; binding of purified proteins; gene expression analysis). PMID 17233899, 25735747
    repressor when bound to L-arginine, site aatcaaaattACCGAAATTTCATGCATAatcacataaa at -331.5 from the transcription start; strong evidence (a person inferred or reviewed a computer inference of sequence function based on similarity to a consensus sequence.; binding of purified proteins; gene expression analysis). PMID 17233899, 25735747
- argCBH (promoter argCp, sigma70): argC, N-acetylglutamylphosphate reductase; argB, acetylglutamate kinase; argH, argininosuccinate lyase
    repressor when bound to L-arginine, site ggtcatgataGTATCAATATTCATGCAGtatttatgaa at -3.5 from the transcription start; confirmed evidence (automated inference based on similarity to consensus sequences; binding of purified proteins; binding of cellular extracts; site mutation; gene expression analysis). PMID 1640456, 17074904, 11305941, 6348703
    repressor when bound to L-arginine, site atgcagtattTATGAATAAAAATACACTaacgttgagc at 19.5 from the transcription start; confirmed evidence (automated inference based on similarity to consensus sequences; binding of purified proteins; automated inference based on sequence pattern discovery; high-throughput chip-exo evidence; binding of cellular extracts; site mutation; gene expression analysis; high-throughput expression microarray evidence). PMID 1640456, 17074904, 11305941, 25735747, 6348703
- argE (promoter argEp1, sigma70): argE, acetylornithine deacetylase
    repressor when bound to L-arginine, site ttcataaataCTGCATGAATATTGATACtatcatgacc at 16.5 from the transcription start; confirmed evidence (automated inference based on similarity to consensus sequences; binding of purified proteins; binding of cellular extracts; site mutation; gene expression analysis). PMID 1640456, 17074904, 11305941, 6348703
    repressor when bound to L-arginine, site gctcaacgttAGTGTATTTTTATTCATAaatactgcat at -6.5 from the transcription start; confirmed evidence (automated inference based on similarity to consensus sequences; binding of purified proteins; automated inference based on sequence pattern discovery; high-throughput chip-exo evidence; binding of cellular extracts; site mutation; gene expression analysis; high-throughput expression microarray evidence). PMID 1640456, 17074904, 11305941, 25735747, 6348703
- argF (promoter argFp, sigma70): argF, CP4-6 prophage; ornithine carbamoyltransferase ArgF
    repressor when bound to L-arginine, site tggggttgcaAATGAATAATTACACATAtaaagtgaat at -22.5 from the transcription start; confirmed evidence (automated inference based on similarity to consensus sequences; binding of purified proteins; binding of cellular extracts; gene expression analysis). PMID 1640456, 1640463, 17074904, 11305941, 1640457, 7997172, 6348703
    repressor when bound to L-arginine, site acacatataaAGTGAATTTTAATTCAATaagtggcgtt at -1.5 from the transcription start; confirmed evidence (automated inference based on similarity to consensus sequences; binding of purified proteins; site mutation; automated inference based on sequence pattern discovery; high-throughput chip-exo evidence; gene expression analysis; high-throughput expression microarray evidence). PMID 1640456, 17074904, 7997172, 11305941, 1640457, 25735747, 6348703
- argI (promoter argIp, sigma70): argI, ornithine carbamoyltransferase ArgI
    repressor when bound to L-arginine, site tagacttgcaAATGAATAATCATCCATAtaaattgaat at -22.5 from the transcription start; confirmed evidence (automated inference based on similarity to consensus sequences; binding of purified proteins; binding of cellular extracts; gene expression analysis). PMID 1640456, 17074904, 11305941, 6348703
    repressor when bound to L-arginine, site atccatataaATTGAATTTTAATTCATTgaggcgttag at -1.5 from the transcription start; confirmed evidence (automated inference based on similarity to consensus sequences; binding of purified proteins; automated inference based on sequence pattern discovery; high-throughput chip-exo evidence; binding of cellular extracts; gene expression analysis; high-throughput expression microarray evidence). PMID 1640456, 17074904, 11305941, 25735747, 6348703
- argR (promoter argRp1, sigma70): argR, DNA-binding transcriptional dual regulator ArgR
    repressor when bound to L-arginine, site gggctgactgTTTGCATAAAAATTCATCtgtatgcaca at -27.5 from the transcription start; strong evidence (automated inference based on similarity to consensus sequences; a person inferred or reviewed a computer inference of sequence function based on similarity to a consensus sequence.; binding of purified proteins; gene expression analysis). PMID 1640456, 1640463, 17074904, 11305941, 3116542
    repressor when bound to L-arginine, site aattcatctgTATGCACAATAATGTTGTatcaaccacc at -7.5 from the transcription start; confirmed evidence (automated inference based on similarity to consensus sequences; binding of purified proteins; automated inference based on sequence pattern discovery; high-throughput chip-exo evidence; a person inferred or reviewed a computer inference of sequence function based on similarity to a consensus sequence.; gene expression analysis; high-throughput expression microarray evidence). PMID 1640456, 1640463, 17074904, 11305941, 25735747, 3116542
- carAB (promoter carAp2, sigma70): carA, carbamoyl-phosphate synthetase small subunit; carB, carbamoyl-phosphate synthetase large subunit
    repressor when bound to L-arginine, site acgtcatcatTGTGAATTAATATGCAAAtaaagtgagt at -8.5 from the transcription start; confirmed evidence (automated inference based on similarity to consensus sequences; binding of purified proteins; a person inferred or reviewed a computer inference of sequence function based on similarity to a consensus sequence.; site mutation; gene expression analysis). PMID 1640456, 17074904, 3065519, 11305941, 9545374
    repressor when bound to L-arginine, site atgcaaataaAGTGAGTGAATATTCTCTggagggtgtt at 13.5 from the transcription start; confirmed evidence (automated inference based on similarity to consensus sequences; binding of purified proteins; site mutation; automated inference based on sequence pattern discovery; high-throughput chip-exo evidence; a person inferred or reviewed a computer inference of sequence function based on similarity to a consensus sequence.; gene expression analysis; high-throughput expression microarray evidence). PMID 1640456, 17074904, 3065519, 11305941, 25735747, 9545374
- metY (promoter metYp2, sigma70): metY, tRNA-initiator Met(CAU)
    repressor when bound to L-arginine, site ttccgctctcACTGAATTTTTATGCAAAataaatgagt at -201.5 from the transcription start; strong evidence (automated inference based on similarity to consensus sequences; binding of purified proteins; a person inferred or reviewed a computer inference of sequence function based on similarity to a consensus sequence.; gene expression analysis). PMID 12730174, 17074904, 11305941, 1640456
    repressor when bound to L-arginine, site atgcaaaataAATGAGTTTTCATTTAATcatcttttat at -180.5 from the transcription start; strong evidence (automated inference based on similarity to consensus sequences; binding of purified proteins; a person inferred or reviewed a computer inference of sequence function based on similarity to a consensus sequence.; gene expression analysis). PMID 12730174, 17074904, 11305941, 1640456
    repressor when bound to L-arginine, site atgaaagtgaACTGGATATTCATTCACAtgattagcaa at -61.5 from the transcription start; strong evidence (automated inference based on similarity to consensus sequences; binding of purified proteins; a person inferred or reviewed a computer inference of sequence function based on similarity to a consensus sequence.; gene expression analysis). PMID 12730174, 17074904, 11305941, 1640456
- gltBDF (promoter gltBp, sigma70): gltB, glutamate synthase subunit GltB; gltD, glutamate synthase subunit GltD; gltF, periplasmic protein GltF
    repressor when bound to L-arginine, site aatcaaaattACCGAAATTTCATGCATAatcacataaa at -331.5 from the transcription start; strong evidence (a person inferred or reviewed a computer inference of sequence function based on similarity to a consensus sequence.; binding of purified proteins; gene expression analysis). PMID 17233899, 25735747
    repressor when bound to L-arginine, site gcttttatcaACTGCATAATCAATCAAAattaccgaaa at -352.0 from the transcription start; strong evidence (a person inferred or reviewed a computer inference of sequence function based on similarity to a consensus sequence.; binding of purified proteins; gene expression analysis). PMID 17233899, 25735747
- argD (promoter argDp, sigma70): argD, N-acetylornithine aminotransferase / N-succinyldiaminopimelate aminotransferase
    repressor when bound to L-arginine, site attgccatttAGTGATTTTTTATGCATAttttgtggtt at -19.5 from the transcription start; strong evidence (automated inference based on similarity to consensus sequences; a person inferred or reviewed a computer inference of sequence function based on similarity to a consensus sequence.; binding of purified proteins; gene expression analysis). PMID 1640456, 17074904, 11305941
    repressor when bound to L-arginine, site atgcatatttTGTGGTTATAATTTCACAtttgtttatg at 2.5 from the transcription start; confirmed evidence (automated inference based on similarity to consensus sequences; binding of purified proteins; automated inference based on sequence pattern discovery; high-throughput chip-exo evidence; high-throughput expression microarray evidence). PMID 1640456, 17074904, 11305941, 25735747
- hisJQMP (promoter hisJp, sigma70): hisJ, histidine ABC transporter periplasmic binding protein; hisQ, lysine/arginine/ornithine ABC transporter / histidine ABC transporter, membrane subunit HisQ; hisM, lysine/arginine/ornithine ABC transporter / histidine ABC transporter, membrane subunit HisM; hisP, lysine/arginine/ornithine ABC transporter / histidine ABC transporter, ATP binding subunit
    repressor when bound to L-arginine, site aagcatttttAATGAAAAATAATACGTCtaacggggcg at -62.5 from the transcription start; confirmed evidence (automated inference based on similarity to consensus sequences; binding of purified proteins; site mutation; gene expression analysis). PMID 17074904, 17850814, 11305941
    repressor when bound to L-arginine, site ggtgcattgaAATGCATACTTAAGCATTtttaatgaaa at -83.5 from the transcription start; confirmed evidence (binding of purified proteins; site mutation; automated inference based on sequence pattern discovery; high-throughput chip-exo evidence; high-throughput expression microarray evidence; gene expression analysis). PMID 17074904, 17850814, 25735747
- artPIQM (promoter artPp, sigma70): artP, L-arginine ABC transporter ATP binding subunit; artI, putative ABC transporter periplasmic binding protein ArtI; artQ, L-arginine ABC transporter membrane subunit ArtQ; artM, L-arginine ABC transporter membrane subunit ArtM
    repressor, site aagcagaaatATTGCATAATTATTCTGTcaaaggtact at -29.5 from the transcription start; confirmed evidence (automated inference based on similarity to consensus sequences; binding of purified proteins; site mutation; gene expression analysis). PMID 17074904, 17850814, 11305941
    repressor, site gcgctttgctTTTAACTTTTAAAGCAGAaatattgcat at -50.5 from the transcription start; confirmed evidence (binding of purified proteins; site mutation; automated inference based on sequence pattern discovery; high-throughput chip-exo evidence; high-throughput expression microarray evidence; gene expression analysis). PMID 17074904, 17850814, 25735747
- artJ (promoter artJp, sigma70): artJ, L-arginine ABC transporter periplasmic binding protein
    repressor when bound to L-arginine, site aatcatgtttATTGCATATAAATTCACTtgatggcatt at -27.5 from the transcription start; confirmed evidence (automated inference based on similarity to consensus sequences; binding of purified proteins; site mutation; gene expression analysis). PMID 17074904, 17850814, 11305941
    repressor when bound to L-arginine, site tttatttcatTTAAATTATTTAATCATGtttattgcat at -48.5 from the transcription start; confirmed evidence (binding of purified proteins; site mutation; automated inference based on sequence pattern discovery; high-throughput chip-exo evidence; high-throughput expression microarray evidence; gene expression analysis). PMID 17074904, 17850814, 25735747
- argG (promoter argGp, sigma70): argG, argininosuccinate synthetase
    repressor when bound to L-arginine, site ttgctaatcaTGTGAATGAATATCCAGTtcactttcat at -125.5 from the transcription start; strong evidence (automated inference based on similarity to consensus sequences; binding of purified proteins; a person inferred or reviewed a computer inference of sequence function based on similarity to a consensus sequence.; gene expression analysis). PMID 12730174, 1640456, 17074904, 11305941
    repressor when bound to L-arginine, site ataaaagatgATTAAATGAAAACTCATTtattttgcat at -6.5 from the transcription start; strong evidence (automated inference based on similarity to consensus sequences; binding of purified proteins; a person inferred or reviewed a computer inference of sequence function based on similarity to a consensus sequence.; gene expression analysis). PMID 12730174, 1640456, 17074904, 11305941
    repressor when bound to L-arginine, site actcatttatTTTGCATAAAAATTCAGTgagagcggaa at 15.5 from the transcription start; strong evidence (automated inference based on similarity to consensus sequences; binding of purified proteins; a person inferred or reviewed a computer inference of sequence function based on similarity to a consensus sequence.; gene expression analysis). PMID 12730174, 1640456, 17074904, 11305941
- astCADBE (promoter astCp2, sigma54): astC, succinylornithine transaminase; astA, arginine N-succinyltransferase; astD, aldehyde dehydrogenase; astB, N-succinylarginine dihydrolase; astE, succinylglutamate desuccinylase
    activator when bound to L-arginine, site attcacccacATCGCAAACGTATTCACTttatatgcac at -121.5 from the transcription start; confirmed evidence (automated inference based on similarity to consensus sequences; binding of purified proteins; automated inference based on sequence pattern discovery; high-throughput chip-exo evidence; gene expression analysis; high-throughput expression microarray evidence). PMID 12003934, 17074904, 25735747
    activator when bound to L-arginine, site ttcactttatATGCACTTTAAATGCATAtggtttggtt at -99.5 from the transcription start; strong evidence (automated inference based on similarity to consensus sequences; binding of purified proteins; gene expression analysis). PMID 12003934
    activator when bound to L-arginine, site atgcatatggTTTGGTTATAACTCCTTGatttccagtt at -78.5 from the transcription start; strong evidence (automated inference based on similarity to consensus sequences; binding of purified proteins; gene expression analysis). PMID 12003934
    activator when bound to L-arginine, site tccagttagcCTCCGCCGTTTATGCACTtttatcactg at -47.5 from the transcription start; strong evidence (automated inference based on similarity to consensus sequences; binding of purified proteins; gene expression analysis). PMID 12003934
